Relations of Homo sapiens RNF10 in Comparative Toxicogenomics Database, through Pathway Commons
Gene-to-gene relations here were derived automatically, often by joining two papers through a shared chemical. They need not mean that one gene acts on the other.

RNF10 has its expression controlled by PPARG [PMID 16197558].
RNF10 is affected by CGP 52608 [PMID 28238834]; Delta(9)-tetrahydrocannabinol [PMID 18454173]; N(alpha)-methyl-L-tryptophan [PMID 31054353]; acrolein [PMID 32699268]; alpha-pinene [PMID 32699268]; aristolochic acid A [PMID 33212167]; benzo[a]pyrene [PMID 30157460]; bisphenol A [PMID 30903817, 31601247]; ciglitazone [PMID 16197558]; cobalt dichloride [PMID 19320972, 19376846]; ozone [PMID 32699268]; uranium atom [PMID 15672453]; urethane [PMID 28818685]; volatile organic compound [PMID 32699268].
RNF10 is in a complex with RORA.